Stam2 (MGI:MGI:1929100)
GO-CAM causal activity model. Organism: Mus musculus.

Annotated activities:
- Stam2 has protein binding; input Usp8 [physical interaction: PMID 10982817]